MNXR154065: 5-methyl-hexanoyl-ACP malonyl-acyl-carrier-protein C-acyltransferase decarboxylating

Reaction: 5-methyl-hexanoyl-ACP (MNXM1091857) + carboxyacetyl-[acyl-carrier protein] (MNXM731937) = 7-methyl-3-oxo-octanoyl-ACP (MNXM1092013) + CO2 (MNXM13) + acyl carrier protein
Not balanced or not checked.

The same reaction in each source database:
- BiGG 5MHACC (5-methyl-hexanoyl-ACP malonyl-acyl-carrier-protein C-acyltransferase decarboxylating): Acyl carrier protein + CO2 CO2 + 7-methyl-3-oxo-octanoyl-ACP = H+ + Malonyl-[acyl-carrier protein] + 5-methyl-hexanoyl-ACP
